Kpnb1: innate immunity interactions
Curated in InnateDB. Organism: Mus musculus.

Complex of 291 interactors (physical association; G3bp1 rna, Mug1 rna, Sepsecs rna, Kif24 rna, Rtn3 rna, Tmem210 rna, Bpifb5 rna, Bcas1 rna, Mamld1 rna, 4933411K16Rik rna, Mfge8 rna, Tead3 rna, Cope rna, P4htm rna, Dnttip1 rna, Rab11fip2 rna, Dnajc10 rna, Src rna, Fbxo28 rna, Fstl4 rna, Mrpl15 rna, Zc3h10 rna, Mob3b rna, Mt4 rna, Bdkrb1 rna, Hmox1 rna, 6030452D12Rik rna, Ubr3 rna, Ikbke rna, Ctnna1 rna, Dcaf7 rna, Kndc1 rna, Camk1g rna, Dcaf5 rna, Hira rna, Ranbp2 rna, Kpnb1 rna, Mink1 rna, BC025446 rna, 1700019G17Rik rna, Ddx17 rna, Taar9 rna, Pgf rna, Mapk8ip2 rna, Rps2 rna, Slc25a4 rna, Chid1 rna, Slc25a1 rna, Pycrl rna, Tmprss3 rna, Gm6460 rna, Draxin rna, Tnxb rna, Fus rna, Rangap1 rna, Stk17b rna, Gtpbp6 rna, Fgfr4 rna, Miox rna, 2310061C15Rik rna, Tnrc6c rna, Nlrc5 rna, Epn1 rna, Dlst rna, Neu1 rna, Asb13 rna, Rere rna, Luc7l2 rna, Srsf1 rna, Ccnc rna, Ebf4 rna, Chd4 rna, Mknk2 rna, Hadh rna, Scarf2 rna, 2310036O22Rik rna, Acsf2 rna, Cxcr4 rna, Ddi2 rna, Mtch2 rna, Zfp692 rna, Ifngr2 rna, March6 rna, Rundc3a rna, Snhg3 rna, Kpna2 rna, Sox15 rna, BC005537 rna, Hdac10 rna, Pcsk7 rna, Npm3 rna, Pfkl rna, Gabarap rna, Serpina10 rna, Ddx51 rna, Sdk2 rna, Csnk1g2 rna, Pi4ka rna, Rnf115 rna, Sumo3 rna, Gnpat rna, Masp2 rna, Tbrg4 rna, Vamp2 rna, Sdf2l1 rna, Alg9 rna, Cth rna, Parvg rna, Tssk5 rna, Sh3rf1 rna, Zranb2 rna, Sec24c rna, Recql5 rna, Psmd6 rna, Parl rna, Rsl24d1 rna, Rnf5 rna, Mdn1 rna, Rab4b rna, Rexo1 rna, Thumpd3 rna, Atp13a2 rna, Pou2af1 rna, Timm23 rna, Chd3 rna, Tmbim6 rna, Ifrd2 rna, Srsf5 rna, Gnas rna, Smg5 rna, Hnrnpab rna, Mal rna, Pex19 rna, Srpr rna, Rnf4 rna, Olfr1163 rna, Traf2 rna, Bap1 rna, Aspa rna, Shisa5 rna, Acaca rna, Ddx50 rna, Olfr684 rna, Rbx1 rna, Coq6 rna, Dtnb rna, Eif4g1 rna, Morc2a rna, Opn5 rna, Anapc2 rna, Lrrc33 rna, Rabggtb rna, Pdia6 rna, Tcf3 rna, Glt8d1 rna, Wdr61 rna, Inhbb rna, Adnp2 rna, Ilf3 rna, Ubp1 rna, Ranbp3 rna, R3hdm1 rna, Mcm7 rna, Xrn2 rna, Hiat1 rna, Mcm4 rna, Pa2g4 rna, P2rx4 rna, Dand5 rna, Slc29a1 rna, Elovl1 rna, Ccna2 rna, Rbm38 rna, Dtymk rna, Appbp2 rna, ORF61 rna, Mef2d rna, Mkrn1 rna, Tkt rna, Ddx49 rna, Dgkz rna, Amy1 rna, Nat10 rna, Ankzf1 rna, Cabin1 rna, Ptp4a2 rna, Lactb2 rna, Pml rna, Imp3 rna, Polr2d rna, Bst2 rna, Emd rna, 2010204K13Rik rna, D4Wsu53e rna, Lrrc71 rna, Rcl1 rna, Arhgap23 rna, Ahcy rna, Bhlhe40 rna, Cyb5r1 rna, Bag3 rna, Ivns1abp rna, Lphn1 rna, Ak2 rna, Spcs3 rna, Tug1 rna, Nedd8 rna, B4galt1 rna, Pitpnm2 rna, 2410001C21Rik rna, Actc1 rna, Rasal1 rna, Rnf123 rna, TDPOZ1 rna, 1300001I01Rik rna, Xrcc6bp1 rna, Rer1 rna, Cyb5b rna, Pcnp rna, Stmn1 rna, Nup62 rna, Gna11 rna, Ncapd2 rna, Dpp7 rna, Vipas39 rna, Arfgap1 rna, Cd72 rna, Mll2 rna, Klhdc2 rna, Mll3 rna, Rmnd1 rna, 2810008D09Rik rna, Wdr77 rna, Slc35c2 rna, Tlk2 rna, Pdcd6 rna, Irf3 rna, Rgl2 rna, Rrnad1 rna, Clk1 rna, BC005624 rna, Zcchc17 rna, Fermt3 rna, Dync1li1 rna, Ing4 rna, Ace rna, Mettl22 rna, Tef rna, Dnaja3 rna, Pafah1b3 rna, Pdcd11 rna, Atp2a1 rna, Sall1 rna, Ctsa rna, Atg4d rna, Rbm6 rna, Slc25a12 rna, Psmb7 rna, Dctn2 rna, Ino80 rna, Chtop rna, Fbxl3 rna, Bmi1 rna, Csnk1d rna, Arl1 rna, Clcn4-2 rna, Tuba3a rna, Oxct1 rna, Trim25 rna, Tbc1d23 rna, Pnp rna, Mbtd1 rna, Trim11 rna, Akt3 rna, Kif1c rna, Prpsap1 rna, Smap2 rna, Larp1 rna, Olfr456 rna, Supt4h1 rna, Spata2 rna, Uhrf1bp1l rna, Sae1 rna). rna immunoprecipitation, B cell, spleen, PMID 23553835
Eed interacts with Kpnb1 (physical association). coimmunoprecipitation, stem cell, embryo, PMID 24457600; affinity chromatography technology, PMID 24457600
GZMB interacts with Kpnb1 (physical association). far western blotting, PMID 15791691
Stat4 interacts with Kpnb1 (transcriptional regulation; Kpnb1 dna). chromatin immunoprecipitation array, CD4-positive helper T cell, PMID 19710469